Pathway: proteasomal Pup-dependent pathway
Organism: Renibacterium salmoninarum (strain ATCC 33209 / DSM 20767 / JCM 11484 / NBRC 15589 / NCIMB 2235)

Class: Protein degradation

Member: Proteasome-associated ATPase, gene arc (RSal33209_2039), UniProt A9WSI4
  Function: ATPase which is responsible for recognizing, binding, unfolding and translocation of pupylated proteins into the bacterial 20S proteasome core particle. May be essential for opening the gate of the 20S proteasome via an interaction with its C-terminus, thereby allowing substrate entry and access to the site of proteolysis. Thus, the C-termini of the proteasomal ATPase may function like a 'key in a lock' to induce gate opening and therefore regulate proteolysis.
  Evidence for the pathway: by sequence model
Member: Pup--protein ligase, gene pafA (RSal33209_2034), UniProt A9WSH9, EC 6.3.1.19
  ATP + [prokaryotic ubiquitin-like protein]-L-glutamate + [protein]-L-lysine = ADP + phosphate + N(6)-([prokaryotic ubiquitin-like protein]-gamma-L-glutamyl)-[protein]-L-lysine.
  Function: Catalyzes the covalent attachment of the prokaryotic ubiquitin-like protein modifier Pup to the proteasomal substrate proteins, thereby targeting them for proteasomal degradation. This tagging system is termed pupylation. The ligation reaction involves the side-chain carboxylate of the C-terminal glutamate of Pup and the side-chain amino group of a substrate lysine.
  Evidence for the pathway: by sequence model
Member: Proteasome subunit alpha, gene prcA (RSal33209_2035), UniProt A9WSI0
  Regulation: The formation of the proteasomal ATPase ARC-20S proteasome complex, likely via the docking of the C-termini of ARC into the intersubunit pockets in the alpha-rings, may trigger opening of the gate for substrate entry. Interconversion between the open-gate and close-gate conformations leads to a dynamic regulation of the 20S proteasome proteolysis activity.
  Location: Cytoplasm
  Function: Component of the proteasome core, a large protease complex with broad specificity involved in protein degradation.
  Evidence for the pathway: by sequence model
Member: Proteasome subunit beta, gene prcB (RSal33209_2036), UniProt A9WSI1, EC 3.4.25.1
  Cleavage of peptide bonds with very broad specificity.
  Regulation: The formation of the proteasomal ATPase ARC-20S proteasome complex, likely via the docking of the C-termini of ARC into the intersubunit pockets in the alpha-rings, may trigger opening of the gate for substrate entry. Interconversion between the open-gate and close-gate conformations leads to a dynamic regulation of the 20S proteasome proteolysis activity.
  Location: Cytoplasm
  Evidence for the pathway: by sequence model
Member: Prokaryotic ubiquitin-like protein Pup, gene pup (RSal33209_2037), UniProt A9WSI2
  Function: Protein modifier that is covalently attached to lysine residues of substrate proteins, thereby targeting them for proteasomal degradation. The tagging system is termed pupylation.
  Evidence for the pathway: by sequence model
